Organism: Moorella thermoacetica ATCC 39073
Source: RegPrecise 3
Regulator type: RNA regulatory element
Size: 4 genes in 3 operons
Method: comparative genomics reconstruction; positions are relative to the first gene's start codon

Regulated operons:
Operon thiG-thiH
  Element: AACATAAGCAGGGGT... at -376 (score 70.4)
  thiG (Moth_1663): Thiazole biosynthesis protein ThiG
  thiH (Moth_1664): 2-iminoacetate synthase (EC 1.3.99.n2)
Operon thiC
  Element: AGTTACCCCGGGGGT... at -164 (score 75.5)
  thiC (Moth_1401): Thiamin biosynthesis protein ThiC
Operon thiE
  Element: TTAAACCGGAGGGGC... at -202 (score 26.1)
  thiE (Moth_0547): Thiamin-phosphate pyrophosphorylase (EC 2.5.1.3)

Regulon: TPP regulon
Biological process: Thiamine biosynthesis
Effector: Thiamine pyrophosphate
Regulator family: RF00059
Regulog: TPP - Thermoanaerobacterales
